MNXR115281: ribonuclease P4

Reaction: a tRNA + a ribonucleoside 5'-phosphate = tRNA precursor + H2O
Not balanced or not checked.
Compounds:
- a tRNA (MNXM1134963; metacycM:tRNA-Holder), C10H14O16P3*4, charge -3, SMILES [*]OP(=O)([O-])OC[C@H]1O[C@@H]([*])[C@H](O)[C@@H]1OP(=O)([O-])OC[C@H]1O[C@@H]([*])[C@H](O)[C@@H]1OP(=O)([O-])O[*]
- a ribonucleoside 5'-phosphate (MNXM737908; chebi:58043), C5H8O7P*, charge -2, SMILES [*][C@@H]1O[C@H](COP(=O)([O-])[O-])[C@@H](O)[C@H]1O
- tRNA precursor (MNXM5965; chebi:10668), C15H25O16P2*3, charge 0, SMILES [*][C@@H]1O[C@H](COP(=O)(O)O[C@H]2[C@@H](O)[C@H]([*])O[C@@H]2COP(=O)(O)O[C@H]2[C@@H](O)[C@H]([*])O[C@@H]2CO)[C@@H](O)[C@H]1O
- H2O (WATER; mnx:WATER), H2O, charge 0, SMILES [H]O[H]
EC numbers: 3.1.26.7 (ribonuclease P4)

The same reaction in each source database:
- MetaCyc 3.1.26.7-RXN: a tRNA precursor + H2O => a tRNA + a ribonucleotide
